Oxotremorine
Canis lupus familiaris, Comparative Toxicogenomics Database, MeSH D010095

Effects on cell and tissue processes:
- Oxotremorine results in decreased regulation of heart rate, in Heart (PMID 8509552)
